GNA12 (Homo sapiens): relations recorded in Comparative Toxicogenomics Database
Pathway Commons computed the links between genes from records about chemicals. Many just mean that two genes share a chemical or a treatment in the cited papers.

GNA12 has its expression controlled by INS [PMID 28628672]; PIK3CA [PMID 20453058]; TGFB1 [PMID 30165855].
GNA12 has its state changed by ADIPOQ [PMID 19081562, 27156127]; AKR1C3 [PMID 19010312, 20036328, 27156127]; BMP15 [PMID 22366471, 27156127]; BMP2 [PMID 23313114, 27156127]; CGA [PMID 19501113, 20378682, 22451503, 27156127]; CGB3 [PMID 8263139, 18191855, 19368227, 20130263, 22429990, 22461451 and 2 more]; CGB5 [PMID 8263139, 18191855, 19368227, 20130263, 22429990, 22461451 and 2 more]; CGB8 [PMID 8263139, 18191855, 19368227, 20130263, 22429990, 22461451 and 2 more]; COMT [PMID 15288375, 27156127]; CYP19A1 [PMID 9435150, 16024248, 16030167, 16054388, 16569475, 21259292 and 4 more]; CYP1A1 [PMID 27156127, 31374317]; CYP2C19 [PMID 9714305, 27156127]; ESR1 [PMID 16061840, 27156127]; ESRRA [PMID 20351196, 27156127]; FGF8 [PMID 27156127]; FGF9 [PMID 22798350, 27156127]; FSHB [PMID 8263139, 17028438, 18535249, 19081562, 19501113, 22067323 and 12 more]; GDF9 [PMID 22366471, 27156127]; HSD17B1 [PMID 16054388, 18855374, 27156127]; HSD17B12 [PMID 16166196, 17280614, 17641292, 27156127]; HSD17B2 [PMID 16054388, 27156127]; HSD17B4 [PMID 16054388, 27156127]; HSD17B7 [PMID 16054388, 27156127]; IGF1 [PMID 17656051, 19081562, 21239528, 21315524, 22798350, 23152920 and 2 more]; IGF2 [PMID 24055520, 27156127].
GNA12 has its state changed by LHB [PMID 8263139, 19394185, 23433069, 27156127]; NAMPT [PMID 23315983, 27156127]; PRL [PMID 2943108, 12650681, 27156127]; SULT1E1 [PMID 27156127]; TGFB1 [PMID 18635743, 27156127]; TNF [PMID 16030167, 27156127].
GNA12 is affected by 17beta-estradiol [PMID 20826375, 27156127, 30165855, 31614463]; 2-methylcholine [PMID 21179406]; 3-isobutyl-1-methyl-7H-xanthine [PMID 28628672]; 4,4'-sulfonyldiphenol [PMID 31601247]; Aflatoxin B2 alpha [PMID 30157460]; CGP 52608 [PMID 28238834]; Copper [PMID 30911355]; Cuprizon [PMID 34122009]; Glyphosate [PMID 31295307]; acrolein [PMID 32699268]; aflatoxin B1 [PMID 30157460]; all-trans-retinoic acid [PMID 33167477]; alpha-pinene [PMID 32699268]; benzatropine [PMID 34122009]; benzo[a]pyrene [PMID 27901495]; benzo[a]pyrene diol epoxide I [PMID 19150397]; bisphenol A [PMID 27156127]; bisphenol F [PMID 28628672]; carbamazepine [PMID 25979313]; chelator [PMID 30911355]; clozapine [PMID 34122009]; cobalt dichloride [PMID 19320972]; dexamethasone [PMID 28628672]; doxorubicin [PMID 29803840]; indometacin [PMID 28628672].
GNA12 is affected by methyl methanesulfonate [PMID 23649840]; ozone [PMID 32699268]; paracetamol [PMID 22230336, 29067470, 33387578]; sunitinib [PMID 31533062]; urethane [PMID 28818685]; valproic acid [PMID 23179753, 25192806, 25979313, 27188386, 28001369]; volatile organic compound [PMID 32699268].
GNA12 is in a complex with ESR1; RORA.